Nexn (MGI:MGI:1916060)
GO-CAM causal activity model. Organism: Mus musculus.

Annotated activities:
- Nexn acts causally upstream of or within response to bacterium [expression pattern: PMID 23012479]